Pathway: GDP-alpha-D-mannose biosynthesis
Organism: Pseudomonas syringae pv. tomato (strain ATCC BAA-871 / DC3000)

Class: Nucleotide-sugar biosynthesis

Sub-pathway: alpha-D-mannose 1-phosphate from D-fructose 6-phosphate
Step 1 of 2: Alginate biosynthesis protein AlgA, gene algA (PSPTO_1232), UniProt Q887Q9, EC 5.3.1.8, 2.7.7.13
  D-mannose 6-phosphate = D-fructose 6-phosphate [RHEA:12356]
  alpha-D-mannose 1-phosphate + GTP + H(+) = GDP-alpha-D-mannose + diphosphate [RHEA:15229]
  Cofactors: Co(2+)
Step 2 of 2: Phosphomannomutase/phosphoglucomutase, gene algC (PSPTO_0083), UniProt Q88BD4, EC 5.4.2.2, 5.4.2.8
  alpha-D-mannose 1-phosphate = D-mannose 6-phosphate [RHEA:11140]
  alpha-D-glucose 1-phosphate = alpha-D-glucose 6-phosphate [RHEA:23536]
  Cofactors: Mg(2+)
  Function: The phosphomannomutase activity produces a precursor for alginate polymerization. The alginate layer causes a mucoid phenotype and provides a protective barrier against host immune defenses and antibiotics. Also involved in core-LPS biosynthesis due to its phosphoglucomutase activity. Essential for biofilm production (By similarity).

Sub-pathway: GDP-alpha-D-mannose from alpha-D-mannose 1-phosphate (GTP route)
Step 1 of 1: Alginate biosynthesis protein AlgA, gene algA (PSPTO_1232), UniProt Q887Q9, EC 5.3.1.8, 2.7.7.13
  D-mannose 6-phosphate = D-fructose 6-phosphate [RHEA:12356]
  alpha-D-mannose 1-phosphate + GTP + H(+) = GDP-alpha-D-mannose + diphosphate [RHEA:15229]
  Cofactors: Co(2+)
  Function: Produces a precursor for alginate polymerization. The alginate layer provides a protective barrier against host immune defenses and antibiotics (By similarity).
